Benzoate degradation in Escherichia coli LF82
Subsystem of iLF82_1304, a genome-scale metabolic model of Escherichia coli LF82. It holds 1 reaction and 1 gene.

1. 3-oxoadipyl-CoA thiolase, EC 2.3.1.16, 2.3.1.174
   CoA + 3-Oxoadipyl-CoA => Acetyl-CoA + Succinyl-CoA  (cytosol)
   Genes: yqeF
   Rhea 19482, 19483; KEGG R00829; MetaNetX MNXR94967